 (BioModels BIOMD0000001086): Reactions with no subsystem (part 1 of 3)
Organism: an unnamed organism
444 reactions and 318 genes.

1. Beta-fructofuranosidase (FFSD), EC 3.2.1.26
   H2O + Sucrose 6-phosphate -> D-Fructose + D-Glucose 6-phosphate  (cytosol)
   Genes: SK141_RS07550

2. Hexokinase (D-fructose:ATP) (HEX7), EC 2.7.1.1, 2.7.1.4
   ATP + D-Fructose -> ADP + D-Fructose 6-phosphate + H+  (cytosol)
   Genes: SK141_RS07540

3. Glutamine-fructose-6-phosphate transaminase (GF6PTA), EC 2.6.1.16
   D-Fructose 6-phosphate + L-Glutamine -> D-Glucosamine 6-phosphate + L-Glutamate  (cytosol)
   Genes: SK141_RS08355

4. Glucosamine-6-phosphate deaminase (G6PDA), EC 3.5.99.6
   D-Glucosamine 6-phosphate + H2O -> D-Fructose 6-phosphate + Ammonium  (cytosol)
   Genes: SK141_RS02445

5. Mannose-6-phosphate isomerase (MAN6PI), EC 5.3.1.8
   D-Mannose 6-phosphate <-> D-Fructose 6-phosphate  (cytosol)
   Genes: SK141_RS02185

6. Phosphofructokinase (PFK), EC 2.7.1.11
   ATP + D-Fructose 6-phosphate -> ADP + D-Fructose 1,6-bisphosphate + H+  (cytosol)
   Genes: SK141_RS05005

7. Fructose-bisphosphate aldolase (FBA), EC 4.1.2.13
   D-Fructose 1,6-bisphosphate <-> Dihydroxyacetone phosphate + Glyceraldehyde 3-phosphate  (cytosol)
   Genes: SK141_RS01965

8. Triose-phosphate isomerase (TPI), EC 5.3.1.1
   Dihydroxyacetone phosphate <-> Glyceraldehyde 3-phosphate  (cytosol)
   Genes: SK141_RS01855

9. Tagatose-bisphosphate aldolase (TGBPA), EC 4.1.2.40
   D-Tagatose 1,6-biphosphate <-> Dihydroxyacetone phosphate + Glyceraldehyde 3-phosphate  (cytosol)
   Genes: SK141_RS04715 or SK141_RS00305

10. D Fructose 1 phosphate D glyceraldehyde 3 phosphate lyase (FBA2), EC 4.1.2.13
   D-Fructose 1-phosphate <-> Dihydroxyacetone phosphate + D-Glyceraldehyde  (cytosol)
   Genes: SK141_RS01965

11. Glycerol-3-phosphate dehydrogenase (NADP) (G3PD2), EC 1.1.1.94
   Glycerol 3-phosphate + NADP+ <-> Dihydroxyacetone phosphate + H+ + NADPH  (cytosol)
   Genes: SK141_RS00610

12. Sedoheptulose 1,7-bisphosphate D-glyceraldehyde-3-phosphate-lyase (FBA3), EC 4.1.2, 4.1.2.13
   Sedoheptulose 1,7-bisphosphate <-> Dihydroxyacetone phosphate + D-Erythrose 4-phosphate  (cytosol)
   Genes: SK141_RS01965

13. Glycerol 3 phosphate dehydrogenase NAD (G3PD1ir), EC 1.1.1.8, 1.1.1.94
   Dihydroxyacetone phosphate + H+ + NADH <-> Glycerol 3-phosphate + NAD+  (cytosol)

14. Glycerol-3-phosphate acyltransferase (C14:1) (G3PAT141), EC 2.3.1.15
   Glycerol 3-phosphate + Cis-tetradec-7-enoyl-[acyl-carrier protein] (n-C14:1) -> 1-tetradec-7-enoyl-sn-glycerol 3-phosphate + Acyl carrier protein  (cytosol)
   Genes: SK141_RS03230 or SK141_RS00170

15. Malonyl-CoA-ACP transacylase (MCOATA), EC 2.3.1.-, 2.3.1.0, 2.3.1.39
   Acyl carrier protein + Malonyl CoA <-> CoA + Malonyl-[acyl-carrier protein]  (cytosol)
   Genes: SK141_RS07830

16. Beta-ketoacyl-ACP synthase (KAS14), EC 2.3.1.-, 2.3.1.179, 2.3.1.180
   Acetyl-ACP + H+ + Malonyl-[acyl-carrier protein] -> Acyl carrier protein + Acetoacetyl-ACP + CO2  (cytosol)
   Genes: SK141_RS07820

17. Acetyl-CoA ACP transacylase (ACOATA), EC 2.3.1.-, 2.3.1.179, 2.3.1.180
   Acyl carrier protein + Acetyl-CoA <-> Acetyl-ACP + CoA  (cytosol)
   Genes: SK141_RS07845

18. 3-oxoacyl-[acyl-carrier-protein] reductase (n-C4:0) (3OAR40), EC 1.1.1.100
   Acetoacetyl-ACP + H+ + NADPH <-> (3R)-3-Hydroxyacyl-[acyl-carrier protein] + NADP+  (cytosol)
   Genes: SK141_RS07825

19. 3-hydroxyacyl-[acyl-carrier-protein] dehydratase (n-C4:0) (3HAD40), EC 4.2.1.58
   (3R)-3-Hydroxyacyl-[acyl-carrier protein] -> But-2-enoyl-[acyl-carrier protein] + H2O  (cytosol)
   Genes: SK141_RS07810

20. Enoyl-[acyl-carrier-protein] reductase (NADH) (n-C4:0) (EAR40x), EC 2.3.1.-
   But-2-enoyl-[acyl-carrier protein] + H+ + NADH -> Butyryl-ACP (n-C4:0ACP) + NAD+  (cytosol)
   Genes: SK141_RS07835

21. 3-oxoacyl-[acyl-carrier-protein] synthase (n-C6:0) (3OAS60), EC 2.3.1.86
   Butyryl-ACP (n-C4:0ACP) + H+ + Malonyl-[acyl-carrier protein] -> 3-Oxohexanoyl-[acyl-carrier protein] + Acyl carrier protein + CO2  (cytosol)
   Genes: SK141_RS07820

22. 3-oxoacyl-[acyl-carrier-protein] reductase (n-C6:0) (3OAR60), EC 1.1.1.100, 2.3.1.-, 2.3.1.85
   3-Oxohexanoyl-[acyl-carrier protein] + H+ + NADPH <-> (R)-3-Hydroxyhexanoyl-[acyl-carrier protein] + NADP+  (cytosol)
   Genes: SK141_RS07825

23. 3-hydroxyacyl-[acyl-carrier-protein] dehydratase (n-C6:0) (3HAD60), EC 2.3.1.-, 2.3.1.85, 2.3.1.86
   (R)-3-Hydroxyhexanoyl-[acyl-carrier protein] -> H2O + Trans-Hex-2-enoyl-[acyl-carrier protein]  (cytosol)
   Genes: SK141_RS07810

24. Enoyl-[acyl-carrier-protein] reductase (NADH) (n-C6:0) (EAR60x), EC 2.3.1.-
   H+ + NADH + Trans-Hex-2-enoyl-[acyl-carrier protein] -> Hexanoyl-ACP (n-C6:0ACP) + NAD+  (cytosol)
   Genes: SK141_RS07835

25. 3-oxoacyl-[acyl-carrier-protein] synthase (n-C8:0) (3OAS80), EC 2.3.1.86
   H+ + Hexanoyl-ACP (n-C6:0ACP) + Malonyl-[acyl-carrier protein] -> 3-Oxooctanoyl-[acyl-carrier protein] + Acyl carrier protein + CO2  (cytosol)
   Genes: SK141_RS07820

26. 3-oxoacyl-[acyl-carrier-protein] reductase (n-C8:0) (3OAR80), EC 1.1.1.100, 2.3.1.-, 2.3.1.85
   3-Oxooctanoyl-[acyl-carrier protein] + H+ + NADPH <-> (R)-3-Hydroxyoctanoyl-[acyl-carrier protein] + NADP+  (cytosol)
   Genes: SK141_RS07825

27. 3-hydroxyacyl-[acyl-carrier-protein] dehydratase (n-C8:0) (3HAD80), EC 2.3.1.-, 2.3.1.85, 2.3.1.86
   (R)-3-Hydroxyoctanoyl-[acyl-carrier protein] -> H2O + Trans-Oct-2-enoyl-[acyl-carrier protein]  (cytosol)
   Genes: SK141_RS07810

28. Enoyl-[acyl-carrier-protein] reductase (NADH) (n-C8:0) (EAR80x), EC 2.3.1.-
   H+ + NADH + Trans-Oct-2-enoyl-[acyl-carrier protein] -> NAD+ + Octanoyl-ACP (n-C8:0ACP)  (cytosol)
   Genes: SK141_RS07835

29. 3-oxoacyl-[acyl-carrier-protein] synthase (n-C10:0) (3OAS100), EC 2.3.1.86
   H+ + Malonyl-[acyl-carrier protein] + Octanoyl-ACP (n-C8:0ACP) -> 3-Oxodecanoyl-[acyl-carrier protein] + Acyl carrier protein + CO2  (cytosol)
   Genes: SK141_RS07820

30. 3-oxoacyl-[acyl-carrier-protein] reductase (n-C10:0) (3OAR100), EC 1.1.1.100, 2.3.1.-, 2.3.1.85
   3-Oxodecanoyl-[acyl-carrier protein] + H+ + NADPH <-> (R)-3-Hydroxydecanoyl-[acyl-carrier protein] + NADP+  (cytosol)
   Genes: SK141_RS07825

31. 3-hydroxyacyl-[acyl-carrier-protein] dehydratase (n-C10:0) (3HAD100), EC 2.3.1.-, 2.3.1.85, 2.3.1.86
   (R)-3-Hydroxydecanoyl-[acyl-carrier protein] -> H2O + Trans-Dec-2-enoyl-[acyl-carrier protein]  (cytosol)
   Genes: SK141_RS07810

32. Enoyl-[acyl-carrier-protein] reductase (NADH) (n-C10:0) (EAR100x), EC 2.3.1.-
   H+ + NADH + Trans-Dec-2-enoyl-[acyl-carrier protein] -> Decanoyl-ACP (n-C10:0ACP) + NAD+  (cytosol)
   Genes: SK141_RS07835

33. 3-oxoacyl-[acyl-carrier-protein] synthase (n-C12:0) (3OAS120), EC 2.3.1.86
   Decanoyl-ACP (n-C10:0ACP) + H+ + Malonyl-[acyl-carrier protein] -> 3-Oxododecanoyl-[acyl-carrier protein] + Acyl carrier protein + CO2  (cytosol)
   Genes: SK141_RS07820

34. 3-oxoacyl-[acyl-carrier-protein] reductase (n-C12:0) (3OAR120), EC 1.1.1.100, 2.3.1.-, 2.3.1.85
   3-Oxododecanoyl-[acyl-carrier protein] + H+ + NADPH <-> (R)-3-Hydroxydodecanoyl-[acyl-carrier protein] + NADP+  (cytosol)
   Genes: SK141_RS07825

35. 3-hydroxyacyl-[acyl-carrier-protein] dehydratase (n-C12:0) (3HAD120), EC 2.3.1.-, 2.3.1.85, 2.3.1.86
   (R)-3-Hydroxydodecanoyl-[acyl-carrier protein] -> H2O + Trans-Dodec-2-enoyl-[acyl-carrier protein]  (cytosol)
   Genes: SK141_RS07810

36. Enoyl-[acyl-carrier-protein] reductase (NADH) (n-C12:0) (EAR120x), EC 2.3.1.-
   H+ + NADH + Trans-Dodec-2-enoyl-[acyl-carrier protein] -> Dodecanoyl-ACP (n-C12:0ACP) + NAD+  (cytosol)
   Genes: SK141_RS07835

37. 3-oxoacyl-[acyl-carrier-protein] synthase (n-C14:0) (3OAS140), EC 2.3.1.86
   Dodecanoyl-ACP (n-C12:0ACP) + H+ + Malonyl-[acyl-carrier protein] -> 3-Oxotetradecanoyl-[acyl-carrier protein] + Acyl carrier protein + CO2  (cytosol)
   Genes: SK141_RS07820

38. 3-oxoacyl-[acyl-carrier-protein] reductase (n-C14:0) (3OAR140), EC 1.1.1.100, 2.3.1.-, 2.3.1.85
   3-Oxotetradecanoyl-[acyl-carrier protein] + H+ + NADPH <-> (R)-3-Hydroxytetradecanoyl-[acyl-carrier protein] + NADP+  (cytosol)
   Genes: SK141_RS07825

39. 3-hydroxyacyl-[acyl-carrier-protein] dehydratase (n-C14:0) (3HAD140), EC 2.3.1.-, 2.3.1.85, 2.3.1.86
   (R)-3-Hydroxytetradecanoyl-[acyl-carrier protein] -> H2O + Trans-Tetradec-2-enoyl-[acyl-carrier protein]  (cytosol)
   Genes: SK141_RS07810

40. Enoyl-[acyl-carrier-protein] reductase (NADH) (n-C14:0) (EAR140x), EC 2.3.1.-
   H+ + NADH + Trans-Tetradec-2-enoyl-[acyl-carrier protein] -> Myristoyl-ACP (n-C14:0ACP) + NAD+  (cytosol)
   Genes: SK141_RS07835

41. 3-oxoacyl-[acyl-carrier-protein] synthase (n-C16:0) (3OAS160), EC 2.3.1.86
   H+ + Malonyl-[acyl-carrier protein] + Myristoyl-ACP (n-C14:0ACP) -> 3-Oxohexadecanoyl-[acyl-carrier protein] + Acyl carrier protein + CO2  (cytosol)
   Genes: SK141_RS07820

42. 3-oxoacyl-[acyl-carrier-protein] reductase (n-C16:0) (3OAR160), EC 1.1.1.100, 2.3.1.-, 2.3.1.85
   3-Oxohexadecanoyl-[acyl-carrier protein] + H+ + NADPH <-> R-3-hydroxypalmitoyl-[acyl-carrier protein] + NADP+  (cytosol)
   Genes: SK141_RS07825

43. 3-hydroxyacyl-[acyl-carrier-protein] dehydratase (n-C16:0) (3HAD160), EC 2.3.1.-, 2.3.1.85, 2.3.1.86
   R-3-hydroxypalmitoyl-[acyl-carrier protein] -> H2O + Trans-Hexadec-2-enoyl-[acyl-carrier protein]  (cytosol)
   Genes: SK141_RS07810

44. Enoyl-[acyl-carrier-protein] reductase (NADH) (n-C16:0) (EAR160x), EC 1.3.1.9
   H+ + NADH + Trans-Hexadec-2-enoyl-[acyl-carrier protein] -> NAD+ + Palmitoyl-ACP (n-C16:0ACP)  (cytosol)
   Genes: SK141_RS07835

45. 3-oxoacyl-[acyl-carrier-protein] synthase (n-C18:0) (3OAS180), EC 2.3.1.41
   H+ + Malonyl-[acyl-carrier protein] + Palmitoyl-ACP (n-C16:0ACP) -> 3-Oxooctadecanoyl-[acyl-carrier protein] + Acyl carrier protein + CO2  (cytosol)
   Genes: SK141_RS07820

46. 3-oxoacyl-[acyl-carrier-protein] reductase (n-C18:0) (3OAR180), EC 1.1.1.100
   3-Oxooctadecanoyl-[acyl-carrier protein] + H+ + NADPH <-> (R)-3-Hydroxyoctadecanoyl-[acyl-carrier protein] + NADP+  (cytosol)
   Genes: SK141_RS07825

47. 3-hydroxyacyl-[acyl-carrier-protein] dehydratase (n-C18:0) (3HAD180), EC 2.3.1.-, 4.2.1.-, 4.2.1.61
   (R)-3-Hydroxyoctadecanoyl-[acyl-carrier protein] -> H2O + Trans-octadec-2-enoyl-[acyl-carrier protein]  (cytosol)
   Genes: SK141_RS07810

48. Enoyl-[acyl-carrier-protein] reductase (NADH) (n-C18:0) (EAR180x), EC 1.3.1.9
   H+ + NADH + Trans-octadec-2-enoyl-[acyl-carrier protein] -> NAD+ + Octadecanoyl-ACP (n-C18:0ACP)  (cytosol)
   Genes: SK141_RS07835

49. FATTY-acyl-acp hydrolase (FA180ACPHi), EC 3.1.2.14
   H2O + Octadecanoyl-ACP (n-C18:0ACP) -> Acyl carrier protein + H+ + Octadecanoate (n-C18:0)  (cytosol)

50. Glycerol-3-phosphate acyltransferase (G3PATX)
   0.069 Dodecanoyl-ACP (n-C12:0ACP) + Glycerol 3-phosphate + 0.099 Cis-hexadec-9-enoyl-[acyl-carrier protein] (n-C16:1) + 0.133 Myristoyl-ACP (n-C14:0ACP) + 0.183 Octadecanoyl-ACP (n-C18:0ACP) + 0.111 Cis-octadec-11-enoyl-[acyl-carrier protein] (n-C18:1) + 0.368 Palmitoyl-ACP (n-C16:0ACP) + 0.037 Cis-tetradec-7-enoyl-[acyl-carrier protein] (n-C14:1) -> Acyl carrier protein + 0.01 Acyl glycerol 3 phosphate  (cytosol)
   Genes: SK141_RS00170 and SK141_RS03230

51. acyl glycerol 3-phosphate acyltransferase (AGPATX)
   0.01 Acyl glycerol 3 phosphate + 0.069 Dodecanoyl-ACP (n-C12:0ACP) + 0.099 Cis-hexadec-9-enoyl-[acyl-carrier protein] (n-C16:1) + 0.133 Myristoyl-ACP (n-C14:0ACP) + 0.183 Octadecanoyl-ACP (n-C18:0ACP) + 0.111 Cis-octadec-11-enoyl-[acyl-carrier protein] (n-C18:1) + 0.368 Palmitoyl-ACP (n-C16:0ACP) + 0.037 Cis-tetradec-7-enoyl-[acyl-carrier protein] (n-C14:1) -> Acyl carrier protein + 0.01 Phosphatidic acid  (cytosol)
   Genes: SK141_RS06380

52. CDPDiacylglycerol synthetase (DASYNX)
   CTP + H+ + 0.01 Phosphatidic acid -> 0.01 CDP diacylglycerol + Diphosphate  (cytosol)
   Genes: SK141_RS08380

53. Phosphatidylglycerol synthase (PGSAX)
   0.01 CDP diacylglycerol + Glycerol 3-phosphate -> CMP + H+ + 0.01 Phosphatidylglycerophosphate  (cytosol)
   Genes: SK141_RS09430

54. Phosphatidylglycerol phosphate phosphatase (PGPPX)
   H2O + 0.01 Phosphatidylglycerophosphate -> 0.01 Phosphatidylglycerol + Phosphate  (cytosol)
   Genes: SK141_RS08225

55. Cardiolipin Synthase (CLPNSX)
   0.02 Phosphatidylglycerol -> 0.01 Cardiolipin + Glycerol  (cytosol)
   Genes: SK141_RS08645

56. Biomass reaction (BIOMASS)
   0.0146091 DATP + 0.0150434 DTTP + 0.0110665 DCTP + 0.0097169 DGTP + 63.0916 ATP + 0.0660151 GTP + 0.088158 UTP + 0.0635423 CTP + 0.0438233 L-Histidine + 0.192398 L-Threonine + 0.181924 L-Aspartate + 0.0814347 L-Phenylalanine + 0.0662417 L-Tyrosine + 0.179747 L-Lysine + 0.0139309 L-Tryptophan + 0.130565 L-Asparagine + 0.438036 Glycine + 0.437543 L-Alanine + 0.12333 L-Proline + 0.0599789 L-Methionine + 0.0599789 L-Isoleucine + 0.233238 L-Leucine + 0.233238 L-Valine + 0.200427 L-Serine + 0.200427 L-Arginine + 0.217654 L-Glutamate + 0.0884497 L-Glutamine + 0.0134633 L-Cysteine + 59.7528 H2O + 0.000230584 Cardiolipin + 0.000191971 Phosphatidylglycerol + 0.000248642 galglc_dag + 4.01223e-05 glc_dag + 0.169658 Peptidoglycan + 0.00017373 lipoteichoic acid + 0.07562 teichoic acid single unit + 0.00933222 NAD+ + 0.00834951 NADP+ + 0.015476 S-Adenosyl-L-methionine + 0.00788967 FAD + 0.025219 Pyridoxal 5'-phosphate + 0.00809666 CoA + 0.0139414 5,6,7,8-Tetrahydrofolate + 0.0134842 5-Methyltetrahydrofolate + 0.0131131 10-Formyltetrahydrofolate + 0.0146388 Thiamine diphosphate + 0.0136065 FMN -> 0.359705 Diphosphate + 63 ADP + 63 Phosphate + 63 H+  (cytosol)

57. Glycerol kinase (GLYK), EC 2.7.1.30
   ATP + Glycerol -> ADP + Glycerol 3-phosphate + H+  (cytosol)
   Genes: SK141_RS09150

58. Glycerol-3-phosphate acyltransferase (C16:1) (G3PAT161), EC 2.3.1.15
   Glycerol 3-phosphate + Cis-hexadec-9-enoyl-[acyl-carrier protein] (n-C16:1) -> 1-hexadec-9-enoyl-sn-glycerol 3-phosphate + Acyl carrier protein  (cytosol)
   Genes: SK141_RS03230 or SK141_RS00170

59. Glycerol-3-phosphate acyltransferase (C18:1) (G3PAT181), EC 2.3.1.15
   Glycerol 3-phosphate + Cis-octadec-11-enoyl-[acyl-carrier protein] (n-C18:1) -> 1-octadec-11-enoyl-sn-glycerol 3-phosphate + Acyl carrier protein  (cytosol)
   Genes: SK141_RS03230 or SK141_RS00170

60. Phosphatidic acid phosphatase (PAP)
   H2O + 0.01 Phosphatidic acid -> 0.01 diacylglycerol + Phosphate  (cytosol)
   Genes: SK141_RS01305

61. UDP-glucose:diacylglycerol glucosyltransferase (UDPGDAGTRANS)
   0.01 diacylglycerol + UDPglucose -> 0.01 glc_dag + H+ + UDP  (cytosol)
   Genes: SK141_RS05045

62. UDP-galactose:diacylglycerol glucosyltransferase (UDPGALDAGTRANS)
   0.01 glc_dag + UDPgalactose -> 0.01 galglc_dag + H+ + UDP  (cytosol)
   Genes: SK141_RS05050

63. Lipoteichoic acid synthase (LIPOTAS)
   0.01 diacylglycerol + teichoic acid single unit -> 0.01 lipoteichoic acid  (cytosol)

64. Fatty-acyl-ACP hydrolase (FA160ACPHi), EC 3.1.2.14
   H2O + Palmitoyl-ACP (n-C16:0ACP) -> Acyl carrier protein + H+ + Hexadecanoate (n-C16:0)  (cytosol)

65. Fatty-acyl-ACP hydrolase (FA140ACPHi), EC 3.1.2.14
   H2O + Myristoyl-ACP (n-C14:0ACP) -> Acyl carrier protein + H+ + Tetradecanoate (n-C14:0)  (cytosol)
   Genes: SK141_RS02500

66. Fatty-acyl-ACP hydrolase (FA120ACPHi), EC 3.1.2.21
   Dodecanoyl-ACP (n-C12:0ACP) + H2O -> Acyl carrier protein + Dodecanoate (n-C12:0) + H+  (cytosol)
   Genes: SK141_RS02500

67. Trans-2-dodecenoyl-ACP isomerase (T2DODECAI)
   Trans-Dodec-2-enoyl-[acyl-carrier protein] -> Cis-dodec-5-enoyl-[acyl-carrier protein] (n-C12:1)  (cytosol)
   Genes: SK141_RS07855

68. 3-oxoacyl-[acyl-carrier-protein] synthase (n-C14:1) (3OAS141), EC 2.3.1.41
   Cis-dodec-5-enoyl-[acyl-carrier protein] (n-C12:1) + H+ + Malonyl-[acyl-carrier protein] -> 3-oxo-cis-myristol-7-eoyl-[acyl-carrier protein] + Acyl carrier protein + CO2  (cytosol)
   Genes: SK141_RS07820

69. 3-oxoacyl-[acyl-carrier-protein] reductase (n-C14:1) (3OAR141), EC 1.1.1.100
   3-oxo-cis-myristol-7-eoyl-[acyl-carrier protein] + H+ + NADPH -> (R)-3-hydroxy-cis-myristol-7-eoyl-[acyl-carrier protein] + NADP+  (cytosol)
   Genes: SK141_RS07825

70. 3-hydroxyacyl-[acyl-carrier-protein] dehydratase (n-C14:1) (3HAD141), EC 4.2.1.61
   (R)-3-hydroxy-cis-myristol-7-eoyl-[acyl-carrier protein] -> H2O + Trans-3-cis-7-myristoleoyl-[acyl-carrier protein]  (cytosol)
   Genes: SK141_RS07810

71. Enoyl-[acyl-carrier-protein] reductase (NADH) (n-C14:1) (EAR141x), EC 1.3.1.9
   H+ + NADH + Trans-3-cis-7-myristoleoyl-[acyl-carrier protein] -> NAD+ + Cis-tetradec-7-enoyl-[acyl-carrier protein] (n-C14:1)  (cytosol)
   Genes: SK141_RS07835

72. 3-oxoacyl-[acyl-carrier-protein] synthase (n-C16:1) (3OAS161), EC 2.3.1.41
   H+ + Malonyl-[acyl-carrier protein] + Cis-tetradec-7-enoyl-[acyl-carrier protein] (n-C14:1) -> 3-oxo-cis-palm-9-eoyl-[acyl-carrier protein] + Acyl carrier protein + CO2  (cytosol)
   Genes: SK141_RS07820

73. 3-oxoacyl-[acyl-carrier-protein] reductase (n-C16:1) (3OAR161), EC 1.1.1.100
   3-oxo-cis-palm-9-eoyl-[acyl-carrier protein] + H+ + NADPH -> (R)-3-hydroxy-cis-palm-9-eoyl-[acyl-carrier protein] + NADP+  (cytosol)
   Genes: SK141_RS07825

74. 3-hydroxyacyl-[acyl-carrier-protein] dehydratase (n-C16:1) (3HAD161), EC 4.2.1.61
   (R)-3-hydroxy-cis-palm-9-eoyl-[acyl-carrier protein] -> H2O + Trans-3-cis-9-palmitoleoyl-[acyl-carrier protein]  (cytosol)
   Genes: SK141_RS07810

75. Enoyl-[acyl-carrier-protein] reductase (NADH) (n-C16:1) (EAR161x), EC 1.3.1.9
   H+ + NADH + Trans-3-cis-9-palmitoleoyl-[acyl-carrier protein] -> Cis-hexadec-9-enoyl-[acyl-carrier protein] (n-C16:1) + NAD+  (cytosol)
   Genes: SK141_RS07835

76. 3-oxoacyl-[acyl-carrier-protein] synthase (n-C18:1) (3OAS181), EC 2.3.1.179
   H+ + Cis-hexadec-9-enoyl-[acyl-carrier protein] (n-C16:1) + Malonyl-[acyl-carrier protein] -> 3-oxo-cis-vacc-11-enoyl-[acyl-carrier protein] + Acyl carrier protein + CO2  (cytosol)
   Genes: SK141_RS07820

77. 3-oxoacyl-[acyl-carrier-protein] reductase (n-C18:1) (3OAR181), EC 1.1.1.100
   3-oxo-cis-vacc-11-enoyl-[acyl-carrier protein] + H+ + NADPH -> (R)-3-hydroxy-cis-vacc-11-enoyl-[acyl-carrier protein] + NADP+  (cytosol)
   Genes: SK141_RS07825

78. 3-hydroxyacyl-[acyl-carrier-protein] dehydratase (n-C18:1) (3HAD181), EC 4.2.1.61
   (R)-3-hydroxy-cis-vacc-11-enoyl-[acyl-carrier protein] -> H2O + Trans-3-cis-11-vacceoyl-[acyl-carrier protein]  (cytosol)
   Genes: SK141_RS07810

79. Enoyl-[acyl-carrier-protein] reductase (NADH) (n-C18:1) (EAR181x), EC 1.3.1.9
   H+ + NADH + Trans-3-cis-11-vacceoyl-[acyl-carrier protein] -> NAD+ + Cis-octadec-11-enoyl-[acyl-carrier protein] (n-C18:1)  (cytosol)
   Genes: SK141_RS07835

80. FATTY-acyl-acp hydrolase (FA181ACPHi), EC 3.1.2.14
   H2O + Cis-octadec-11-enoyl-[acyl-carrier protein] (n-C18:1) -> Acyl carrier protein + H+ + Octadecenoate (n-C18:1)  (cytosol)

81. Fatty-acyl-ACP hydrolase (FA161ACPHi), EC 3.1.2.14
   H2O + Cis-hexadec-9-enoyl-[acyl-carrier protein] (n-C16:1) -> Acyl carrier protein + H+ + Hexadecenoate (n-C16:1)  (cytosol)

82. Fatty-acyl-ACP hydrolase (FA141ACPHi), EC 3.1.2.14
   H2O + Cis-tetradec-7-enoyl-[acyl-carrier protein] (n-C14:1) -> Acyl carrier protein + H+ + Tetradecenoate (n-C14:1)  (cytosol)

83. Trans-2-decenoyl-ACP isomerase (T2DECAI)
   Trans-Dec-2-enoyl-[acyl-carrier protein] <-> Cis-dec-3-enoyl-[acyl-carrier protein] (n-C10:1)  (cytosol)
   Genes: SK141_RS07855

84. 3-oxoacyl-[acyl-carrier-protein] synthase (n-C12:1) (3OAS121), EC 2.3.1.41
   Cis-dec-3-enoyl-[acyl-carrier protein] (n-C10:1) + H+ + Malonyl-[acyl-carrier protein] -> 3-oxo-cis-dodec-5-enoyl-[acyl-carrier protein] + Acyl carrier protein + CO2  (cytosol)
   Genes: SK141_RS07820

85. 3-oxoacyl-[acyl-carrier-protein] reductase (n-C12:1) (3OAR121), EC 1.1.1.100
   3-oxo-cis-dodec-5-enoyl-[acyl-carrier protein] + H+ + NADPH -> (R)-3-hydroxy-cis-dodec-5-enoyl-[acyl-carrier protein] + NADP+  (cytosol)
   Genes: SK141_RS07825

86. 3-hydroxyacyl-[acyl-carrier-protein] dehydratase (n-C12:1) (3HAD121), EC 4.2.1.61
   (R)-3-hydroxy-cis-dodec-5-enoyl-[acyl-carrier protein] -> H2O + Trans-3-cis-5-dodecenoyl-[acyl-carrier protein]  (cytosol)
   Genes: SK141_RS07810

87. Enoyl-[acyl-carrier-protein] reductase (NADH) (n-C12:1) (EAR121x), EC 1.3.1.9
   H+ + NADH + Trans-3-cis-5-dodecenoyl-[acyl-carrier protein] -> Cis-dodec-5-enoyl-[acyl-carrier protein] (n-C12:1) + NAD+  (cytosol)
   Genes: SK141_RS07835

88. Beta-ketoacyl-ACP synthase (2) (KAS15), EC 2.3.1.180
   Acetyl-CoA + H+ + Malonyl-[acyl-carrier protein] -> Acetoacetyl-ACP + CO2 + CoA  (cytosol)
   Genes: SK141_RS07845

89. 3-deoxy-D-arabino-heptulosonate 7-phosphate synthetase (DDPA), EC 2.5.1.54
   D-Erythrose 4-phosphate + H2O + Phosphoenolpyruvate -> 2-Dehydro-3-deoxy-D-arabino-heptonate 7-phosphate + Phosphate  (cytosol)
   Genes: SK141_RS06620 or SK141_RS06625

90. 3-dehydroquinate synthase (DHQS), EC 4.2.3.4
   2-Dehydro-3-deoxy-D-arabino-heptonate 7-phosphate -> 3-Dehydroquinate + Phosphate  (cytosol)
   Genes: SK141_RS02650

91. 3-dehydroquinate dehydratase, irreversible (DHQTi), EC 4.2.1.10
   3-Dehydroquinate <-> 3-Dehydroshikimate + H2O  (cytosol)
   Genes: SK141_RS02640

92. Shikimate dehydrogenase (SHK3Dr), EC 1.1.1.25, 1.1.1.282
   3-Dehydroshikimate + H+ + NADPH <-> NADP+ + Shikimate  (cytosol)
   Genes: SK141_RS02645

93. Shikimate kinase (SHKK), EC 2.7.1.71
   ATP + Shikimate -> ADP + H+ + Shikimate 5-phosphate  (cytosol)
   Genes: SK141_RS02675

94. 3-phosphoshikimate 1-carboxyvinyltransferase (PSCVT), EC 2.5.1.19
   Phosphoenolpyruvate + Shikimate 5-phosphate <-> 5-O-(1-Carboxyvinyl)-3-phosphoshikimate + Phosphate  (cytosol)
   Genes: SK141_RS02670

95. Chorismate synthase (CHORS), EC 4.2.3.5
   5-O-(1-Carboxyvinyl)-3-phosphoshikimate -> Chorismate + Phosphate  (cytosol)
   Genes: SK141_RS02655

96. 4-amino-4-deoxychorismate synthase (ADCS), EC 2.6.1.85
   Chorismate + L-Glutamine -> 4-amino-4-deoxychorismate + L-Glutamate  (cytosol)
   Genes: (SK141_RS03970 or SK141_RS06910 or SK141_RS00625) and SK141_RS05980

97. 4-aminobenzoate synthase (ADCL), EC 4.1.3.38
   4-amino-4-deoxychorismate -> 4-Aminobenzoate + H+ + Pyruvate  (cytosol)
   Genes: SK141_RS05980

98. Dihydropteroate synthase (FOLD3), EC 2.5.1.15
   2 Amino 4 hydroxy 6 hydroxymethyl 7 8 dihydropteridine diphosphate + 4-Aminobenzoate -> Dihydropteroate + Diphosphate  (cytosol)
   Genes: SK141_RS01055

99. Dihydrofolate synthase (DHFS), EC 6.3.2.12, 6.3.2.17
   ATP + Dihydropteroate + L-Glutamate -> ADP + 7,8-Dihydrofolate + H+ + Phosphate  (cytosol)
   Genes: SK141_RS08655 or SK141_RS01060

100. Dihydrofolate reductase (DHFR), EC 1.5.1.3
   7,8-Dihydrofolate + H+ + NADPH -> NADP+ + 5,6,7,8-Tetrahydrofolate  (cytosol)
   Genes: SK141_RS07480 or SK141_RS06335

101. TetrahydrofolateL glutamate gamma ligase  ADP forming (THFGLUS), EC 6.3.2.17
   ATP + L-Glutamate + 5,6,7,8-Tetrahydrofolate <-> ADP + H+ + Phosphate + Tetrahydrofolyl Glu 2  (cytosol)
   Genes: SK141_RS08655 or SK141_RS01060

102. Formate-tetrahydrofolate ligase (FTHFLi), EC 6.3.4.3
   ATP + Formate + 5,6,7,8-Tetrahydrofolate <-> 10-Formyltetrahydrofolate + ADP + Phosphate  (cytosol)
   Genes: SK141_RS03950

103. Methenyltetrahydrofolate cyclohydrolase (MTHFC), EC 1.5.1.15, 3.5.4.9
   H2O + 5,10-Methenyltetrahydrofolate <-> 10-Formyltetrahydrofolate + H+  (cytosol)
   Genes: SK141_RS02345

104. Phosphoribosylglycinamide formyltransferase (GARFT), EC 2.1.2.2
   10-Formyltetrahydrofolate + N1-(5-Phospho-D-ribosyl)glycinamide <-> N2-Formyl-N1-(5-phospho-D-ribosyl)glycinamide + H+ + 5,6,7,8-Tetrahydrofolate  (cytosol)
   Genes: SK141_RS00230

105. Phosphoribosylformylglycinamidine synthase (PRFGS), EC 6.3.5.3
   ATP + N2-Formyl-N1-(5-phospho-D-ribosyl)glycinamide + L-Glutamine + H2O -> ADP + 2-(Formamido)-N1-(5-phospho-D-ribosyl)acetamidine + L-Glutamate + H+ + Phosphate  (cytosol)
   Genes: SK141_RS00215

106. Phosphoribosylaminoimidazole synthase (PRAIS), EC 6.3.3.1
   ATP + 2-(Formamido)-N1-(5-phospho-D-ribosyl)acetamidine -> ADP + 5-amino-1-(5-phospho-D-ribosyl)imidazole + 2 H+ + Phosphate  (cytosol)
   Genes: SK141_RS00225

107. Phosphoribosylaminoimidazole carboxylase (AIRCr), EC 4.1.1.21
   5-amino-1-(5-phospho-D-ribosyl)imidazole + CO2 -> 5-amino-1-(5-phospho-D-ribosyl)imidazole-4-carboxylate + H+  (cytosol)
   Genes: SK141_RS00250 and SK141_RS00255

108. Phosphoribosylaminoimidazolesuccinocarboxamide synthase (PRASCSi), EC 6.3.2.6
   5-amino-1-(5-phospho-D-ribosyl)imidazole-4-carboxylate + L-Aspartate + ATP <-> (S)-2-[5-Amino-1-(5-phospho-D-ribosyl)imidazole-4-carboxamido]succinate + ADP + H+ + Phosphate  (cytosol)
   Genes: SK141_RS00210

109. Adenylosuccinate lyase (ADSL2r), EC 4.3.2.2
   (S)-2-[5-Amino-1-(5-phospho-D-ribosyl)imidazole-4-carboxamido]succinate <-> 5-Amino-1-(5-Phospho-D-ribosyl)imidazole-4-carboxamide + Fumarate  (cytosol)
   Genes: SK141_RS00265

110. Phosphoribosylaminoimidazolecarboxamide formyltransferase (AICART), EC 2.1.2.3
   10-Formyltetrahydrofolate + 5-Amino-1-(5-Phospho-D-ribosyl)imidazole-4-carboxamide <-> 5-Formamido-1-(5-phospho-D-ribosyl)imidazole-4-carboxamide + 5,6,7,8-Tetrahydrofolate  (cytosol)
   Genes: SK141_RS00240

111. IMP cyclohydrolase (IMPC), EC 2.1.2.3, 3.5.4.10
   H2O + IMP <-> 5-Formamido-1-(5-phospho-D-ribosyl)imidazole-4-carboxamide  (cytosol)
   Genes: SK141_RS00240

112. Methionine synthase (METS), EC 2.1.1.13
   5-Methyltetrahydrofolate + L-Homocysteine <-> L-Methionine + 5,6,7,8-Tetrahydrofolate + H+  (cytosol)
   Genes: SK141_RS07505

113. Methionine adenosyltransferase (METAT), EC 2.5.1.6
   ATP + H2O + L-Methionine -> S-Adenosyl-L-methionine + Phosphate + Diphosphate  (cytosol)
   Genes: SK141_RS02305

114. DNA (cytosine-5-)-methyltransferase (DNAMTn2r), EC 2.1.1.37
   S-Adenosyl-L-methionine + DNA -> S-Adenosyl-L-homocysteine + DNA 5-methylcytosine + H+  (cytosol)
   Genes: SK141_RS02770

115. S-adenosylhomocysteine nucleosidase (AHCYSNS), EC 3.2.2.9
   S-Adenosyl-L-homocysteine + H2O -> Adenine + S-Ribosyl-L-homocysteine  (cytosol)
   Genes: SK141_RS04800

116. Purine-nucleoside phosphorylase (Adenosine) (PUNP1), EC 2.4.2.1
   Adenosine + Phosphate <-> Adenine + Alpha-D-Ribose 1-phosphate  (cytosol)
   Genes: SK141_RS05185 or SK141_RS05190

117. Purine-nucleoside phosphorylase (Deoxyadenosine) (PUNP2), EC 2.4.2.1
   Deoxyadenosine + Phosphate <-> 2-Deoxy-D-ribose 1-phosphate + Adenine  (cytosol)
   Genes: SK141_RS05185 or SK141_RS05190

118. Deoxyuridine phosphorylase (DURIPP), EC 2.4.2.1, 2.4.2.2, 2.4.2.3
   Deoxyuridine + Phosphate <-> 2-Deoxy-D-ribose 1-phosphate + Uracil  (cytosol)
   Genes: SK141_RS03195 or SK141_RS05185 or SK141_RS05190

119. Purine-nucleoside phosphorylase (Deoxyguanosine) (PUNP4), EC 2.4.2.1, 2.4.2.4
   Deoxyguanosine + Phosphate <-> 2-Deoxy-D-ribose 1-phosphate + Guanine  (cytosol)
   Genes: SK141_RS05185 or SK141_RS05190

120. Purine-nucleoside phosphorylase (Deoxyinosine) (PUNP6), EC 2.4.2.1, 2.4.2.4
   Deoxyinosine + Phosphate <-> 2-Deoxy-D-ribose 1-phosphate + Hypoxanthine  (cytosol)
   Genes: SK141_RS05185 or SK141_RS05190